MNXR199086: UDP-N-acetyl-alpha-D-glucosamine:N-acetyl-beta-D-glucosaminyl-(1->3)-beta-D-galactosyl-(1->4)-N-acetyl-beta-D-glucosaminide 6-beta-N-acetylglucosaminyltransferase (configuration-inverting)

Reaction: UDP (MNXM1102128) + G00628 (MNXM512392) = UDP-N-acetyl-alpha-D-glucosamine (MNXM1104529) + G00399 (MNXM512285)
Not balanced or not checked.
EC numbers: 2.4.1.386 (GlcNAc-beta-1,3-Gal beta-1,6-N-acetylglucosaminyltransferase (distally acting))

The same reaction in each source database:
- KEGG R12944 (UDP-N-acetyl-alpha-D-glucosamine:N-acetyl-beta-D-glucosaminyl-(1->3)-beta-D-galactosyl-(1->4)-N-acetyl-beta-D-glucosaminide 6-beta-N-acetylglucosaminyltransferase (configuration-inverting)): UDP-N-acetyl-alpha-D-glucosamine + G00399 <=> UDP + G00628
